an N-(36-hydroxyhexatriacontenoyl)-sphing-4-enine + a (9Z,12Z)-octadecadienoyl-containing triacyl-sn-glycerol = an N-(36-(9Z,12Z-octadecadienoyloxy)-hexatriacontenoyl)-sphing-4-enine + a diacylglycerol
Rhea reaction RHEA:65680

Left side:
- an N-(36-hydroxyhexatriacontenoyl)-sphing-4-enine [N-(ω-hydroxyhexatriacontenoyl)sphingosine]: CHEBI:157648; formula C54H105NO4, charge 0; SMILES CCCCCCCCCCCCC/C=C/[C@@H](O)[C@H](CO)NC(=O)[1*]CO
- a (9Z,12Z)-octadecadienoyl-containing triacyl-sn-glycerol [linoleoyl containing 1,2,3-triacyl-sn-glycerol]: CHEBI:144774; formula C23H36O6R2, charge 0; SMILES [1*]C(=O)OC[C@H](COC([3*])=O)OC([2*])=O
Right side:
- an N-(36-(9Z,12Z-octadecadienoyloxy)-hexatriacontenoyl)-sphing-4-enine [N-(ω-linoleoyloxy-hexatriacontenoyl)sphingosine]: CHEBI:157659; formula C72H135NO5, charge 0; SMILES CCCCC/C=C\C/C=C\CCCCCCCC(=O)OC[1*]C(=O)N[C@@H](CO)[C@H](O)/C=C/CCCCCCCCCCCC
- a diacylglycerol [diglyceride]: CHEBI:18035; formula C5H6O5R2, charge 0; SMILES *OCC(CO*)O*
Reaction SMILES (left to right): CCCCCCCCCCCCC/C=C/[C@@H](O)[C@H](CO)NC(=O)[1*]CO.[1*]C(=O)OC[C@]([H])(COC([3*])=O)OC([2*])=O>>CCCCC/C=C\C/C=C\CCCCCCCC(=O)OC[1*]C(=O)N[C@@H](CO)[C@H](O)/C=C/CCCCCCCCCCCC.*OCC(CO*)O*
Status: approved, chemically balanced.
Gene Ontology function: GO:0106341 omega-hydroxyceramide transacylase activity
Specific form of: an N-(omega-hydroxy-ultra-long chain fatty acyl)-sphing-4-enine + a (9Z,12Z)-octadecadienoyl-containing triacyl-sn-glycerol = an N-(omega-(9Z,12Z-octadecadienoyloxy)-ultra-long chain fatty acyl)-sphing-4-enine + a diacylglycerol (RHEA:65692)

Enzymes curated in Swiss-Prot (2 proteins, 2 organisms):
- Homo sapiens (Human): PNPLA1, Omega-hydroxyceramide transacylase (Q8N8W4; physiological direction left-to-right; by similarity)
- Mus musculus (Mouse): Pnpla1, Omega-hydroxyceramide transacylase (Q3V1D5; physiological direction left-to-right; curator inference; PMID:28248300)

Literature: PMID:28248300
